Morphine Metabolism Pathway
Source: PathBank, through Pathway Commons. Organism: Homo sapiens.
The pairs below are inferred automatically from reactions and complexes. Any citations are for those, not for the pair itself.

Network:
- UDP-alpha-D-glucuronic acid is consumed under control of DNAJB11, ERP29, HSPA5, PDIA2, PDIA4, PDIA6, PPIB, SDF2L1, UGT1A1, UGT1A3, UGT1A8, UGT2B15, UGT2B4, UGT2B7.
- morphine is consumed under control of DNAJB11, ERP29, HSPA5, PDIA2, PDIA4, PDIA6, PPIB, SDF2L1, UGT2B15, UGT2B4; UGT1A1, UGT1A3, UGT1A8 [PMID 12920162]; UGT2B7 [PMID 11186130, 12756209, 12920162, 15286053, 15611481, 23748253].
- UDP-alpha-D-glucuronic acid is used to produce Morphine-3-glucuronide, Morphine-6-glucuronide, UDP.
- morphine is used to produce Morphine-3-glucuronide, Morphine-6-glucuronide, Normorphine, UDP.
- Each of DNAJB11, ERP29, HSPA5, PDIA2, PDIA4, PDIA6, PPIB, SDF2L1 controls production of Morphine-3-glucuronide, Morphine-6-glucuronide, UDP.
- UGT1A1 controls production of UDP [PMID 1339448, 3082969, 4639028, 6654901, 6796486, 8027054 and 2 more]; Morphine-3-glucuronide, Morphine-6-glucuronide.
- UGT1A3 controls production of UDP [PMID 8687483, 12433823, 14570768, 15135306, 16258079]; Morphine-6-glucuronide.
- Each of UGT1A8, UGT2B15, UGT2B4 controls production of UDP [PMID 8687483, 16258079]; Morphine-6-glucuronide.
- UGT2B7 controls production of UDP [PMID 8687483, 16258079]; Morphine-3-glucuronide, Morphine-6-glucuronide.
- UDP-alpha-D-glucuronic acid reacts with morphine.
- Found in complexes with one another: DNAJB11, ERP29, HSPA5, PDIA2, PDIA4, PDIA6, PPIB, SDF2L1, UGT1A1.

Genes (14): DNAJB11, ERP29, HSPA5, PDIA2, PDIA4, PDIA6, PPIB, SDF2L1, UGT1A1, UGT1A3, UGT1A8, UGT2B15, UGT2B4, UGT2B7
Small molecules (6): Morphine-3-glucuronide; Morphine-6-glucuronide; Normorphine; UDP; UDP-alpha-D-glucuronic acid; morphine